Pathway figure: Transcriptional response to prolonged perchlorate exposure in the methanogen Methanosarcina barkeri and implications for Martian habitability
Paper: Transcriptional response to prolonged perchlorate exposure in the methanogen Methanosarcina barkeri and implications for Martian habitability. Rachel L. Harris, et al. Sci Rep. 2021;11:12336. PMC8196204, F3

Caption: Statistically significant differential expression (Log2-fold change, LFC; Wald test, P < 0.05) of methanogenesis genes in M. barkeri strain MS. Differential expression of each gene across 7 assessed conditions is indicated via heatmap. Averages are presented for multi-copy genes (for exact values, reference Tables and ). Differential expression of genes in 0 °C perchlorate-amended transcriptomes are relative to the expression patterns of the 0 °C perchlorate-free control. Perchlorate-amended 30 °C and 0 °C perchlorate-free control transcriptomes are relative to the expression patterns of the 30 °C perchlorate-free control. Crossed white boxes indicate no statistically significant difference in expression. Heatmaps are excluded from genes exhibiting no significant differential expression across all conditions. Genes involved in non-hydrogenotrophic (H2/CO2) pathways are encompassed in colored boxes with pathway directionality indicated by matching arrowheads (green: methylamines; pink: acetate; yellow: methanol). Full names of listed genes and metabolites are found in Tables and , respectively.
